MNXR185480: reaction in the MetaNetX namespace

Reaction: 2 S-adenosyl-L-homocysteine + 2 H(+) + N6N6-Dimethyladenine-Containing-rRNAs = 2 S-adenosyl-L-methionine + adenine1408 in 16S rRNA
Mass and charge balanced.
Compounds:
- S-adenosyl-L-homocysteine (MNXM1102167; chebi:57856), C14H20N6O5S, charge 0, SMILES NC1=NC=NC2=C1N=CN2[C@@H]1O[C@H](CSCC[C@H]([NH3+])C(=O)[O-])[C@@H](O)[C@H]1O
- H(+) (MNXM1; mnx:PROTON), H, charge 1, SMILES [H+]
- N6N6-Dimethyladenine-Containing-rRNAs (MNXM728429; seedM:cpd27637), C12H15N5O10P2*2, charge -2, SMILES [*]OP(=O)([O-])OC[C@H]1O[C@@H](N2C=NC3=C(N(C)C)N=CN=C32)[C@H](O)[C@@H]1OP(=O)([O-])O[*]
- S-adenosyl-L-methionine (MNXM1363767; chebi:59789), C15H23N6O5S, charge 1, SMILES C[S+](CC[C@H]([NH3+])C(=O)[O-])C[C@H]1O[C@@H](N2C=NC3=C2N=CN=C3N)[C@H](O)[C@@H]1O
- adenine1408 in 16S rRNA (MNXM14028; metacycM:16S-rRNA-adenine1408), C10H11N5O10P2*2, charge -2, SMILES [*]OP(=O)([O-])OC[C@H]1O[C@@H](N2C=NC3=C(N)N=CN=C32)[C@H](O)[C@@H]1OP(=O)([O-])O[*]

The same reaction in each source database:
- ModelSEED rxn44007: 2 S-Adenosyl-L-methionine + 16S-rRNA-adenine1408 = 2 S-Adenosyl-homocysteine + 2 H+ + N6N6-Dimethyladenine-Containing-rRNAs
